auxin response factor
KEGG ortholog K14486
Symbol: ARF

Pathways:
- Plant hormone signal transduction (map04075)

Genes in model organisms:
- Arabidopsis thaliana (thale cress): ARF19, MP, ARF6, ARF13, ARF12, ARF22, ARF21, ARF20, ARF15, ARF14, ARF23, ARF1, ARF17, ARF10, ETT, ARF11, ARF18, ARF9, ARF16, NPH4, ARF8, ARF4, ARF2
- Oryza sativa japonica (Japanese rice): ARF2, ARF3, ARF6, ARF7, ARF8, ARF9, ARF10, 4337309, ARF12, ARF14, ARF22, arf1, ARF24, ARF15

References:
- Ulmasov T et al. Activation and repression of transcription by auxin-response factors. Proc Natl Acad Sci U S A 96:5844-9 (1999) doi:10.1073/pnas.96.10.5844
- Hagen G and Guilfoyle T. Auxin-responsive gene expression: genes, promoters and regulatory factors. Plant Mol Biol 49:373-85 (2002) doi:10.1023/A:1015207114117
